# LPXC4, UDP-3-O-[3-hydroxymyristoyl] N-acetylglucosamine deacetylase (Arabidopsis thaliana)

Lipid-related gene in the LIPID MAPS Proteome Database (LMP011059). Gene ID 10723064. UniProt P0DKB9, F4IAT8.

Synonyms: F5A9.18
EC Number: 3.5.1.-
KEGG pathways: Metabolic pathways
GO function: UDP-3-O-[3-hydroxymyristoyl] N-acetylglucosamine deacetylase activity (IMP)
GO process: lipid A biosynthetic process (IEA); lipid X metabolic process (IMP)
GO component: mitochondrion (IDA)
Domains: Ribosomal protein S5 domain 2-type fold; UDP-3-O-acyl N-acetylglucosamine deacetylase; UDP-3-O-acyl N-acetylglucosamine deacetylase, C-terminal; UDP-3-O-acyl N-acetylglucosamine deacetylase, N-terminal